Candidate Homo sapiens genes, from OCR of the figure and alias matching: C4B, C5, C7, C6, C9
Candidate Mus musculus genes, from OCR of the figure and alias matching: C4b, cab, C3, C7, C6, C9

Caption: The complement system: the classical complement pathway involves a sequentially acting multistep cascade in which the complement components C1q, C1s, C1r, C4, C2, and C3 play important roles. C1r and C1s, the two serine protease proenzymes, along with C1q constitute C1, the first component of the classical pathway []. The activation of the C1 complex (C1q + C1s–C1r–C1r–C1s) subsequently activates the complement through the cleavage of C4 and C2 to yield the central molecule C3 convertase that cleaves C3, leading to the activation of the C2–C9 components and thus the formation of the terminal membrane attack complex (MAC) []. The MAC binds to cell membranes and facilitates cell lysis. The alternative pathway is initiated by low-level activation of C3 via its hydrolysis (C3b) and activated factor B. The activated C3b binds factor B that is cleaved by factor D to form C3 convertase. The main difference between classical and alternative pathway is that the initiation of alternative pathways is not dependent on the presence of immune complexes. The lectin pathway is activated following the recognition and binding of pathogen-associated molecular patterns (PAMPs) by mannose-binding lectin (MBL) []. The binding of MBL to repetitive carbohydrate patterns on pathogen surfaces has the potential to activate the lectin pathway through the MBL-associated serine protease (MASP), designated as MASP-2, that in turn leads to the activation of complement components C4, C2, and C3. The association of MBL-MASP complex of the lectin pathway is analogous to C1 complex of the classical complement pathway.
Paper: Huntington's Disease: An Immune Perspective. Annapurna Nayak, et al. Neurol Res Int. 2011;2011:563784. PMC3163125, F1
Pathway figure: Complement system: the classical complement pathway involves a sequentially acting multistep cascade in which the complement components C1q, C1s, C1r, C4, C2, and C3 play important roles
